A KEGG ortholog group

[Pathways]
Cationic antimicrobial peptide (CAMP) resistance (map01503)
Two-component system (map02020)

[Functional classification]
KEGG Orthology (KO) > Brite Hierarchies > Protein families: metabolism > Protein kinases
KEGG Orthology (KO) > Brite Hierarchies > Protein families: signaling and cellular processes > Two-component system
Enzymes > 2. Transferases > 2.7  Transferring phosphorus-containing groups > 2.7.13  Protein-histidine kinases > 2.7.13.3  histidine kinase
Protein kinases > Histidine kinases > OmpR family
Two-component system > OmpR family > CpxA-CpxR (envelope stress response)

The ortholog described above: two-component system, OmpR family, sensor histidine kinase CpxA
KEGG ortholog K07640
Symbol: cpxA
EC: 2.7.13.3

[Genes in model organisms]
Escherichia coli K-12 MG1655: cpxA

[Cross-references]
COG: COG0642
GO: 0000155

[References]
Weatherspoon-Griffin N et al. The CpxR/CpxA two-component regulatory system up-regulates the multidrug resistance cascade to facilitate Escherichia coli resistance to a model antimicrobial peptide. J Biol Chem 289:32571-82 (2014) doi:10.1074/jbc.M114.565762
